A glycan

Properties
Mass: 852.8
Composition: (Gal)1 (GlcNAc)1 (Man)1 (Neu5Gc)1

The glycan described above: (Gal)1 (GlcNAc)1 (Man)1 (Neu5Gc)1
KEGG glycan G10349

Cross-references
CCSD
GlyTouCan: G44323XV
JCGGDB: JCGG-STR015297
